MCPH1
Organism: Homo sapiens

Complexes listed under this subunit:
1. MCPH1 x4 [PDB; PDB:2wt8, PDB:3ktf, PDB:3sht, PDB:3pa6]